A KEGG ortholog group

Name of this ortholog: immunity-related GTPase family Q protein
KEGG ortholog K28938
Symbol: IRGQ

## Genes in model organisms
  Homo sapiens (human): IRGQ
  Rattus norvegicus (rat): Irgq
